Causal activity model. Organism: Mus musculus.

1. steroid hormone binding, enabled by Rela [physical interaction: PMID 34824310]

2. steroid hormone binding, enabled by PR:000050576 [physical interaction: PMID 34824310]

Gene products: Rela

Model: RelA isoform 1 vs 3